SETX (senataxin)
Signalling relations curated in SPIKE. Organism: Homo sapiens.

Interacts with: UBE2I (Y2H) [PMID 20936779]